Pathway figure: Mechanistic stages of homologous recombination
Paper: Biochemistry of Meiotic Recombination: Formation, Processing, and Resolution of Recombination Intermediates. Kirk T. Ehmsen, et al. Genome Dyn Stab. ;3:91. PMC2809983, F2
Automatic matches of the figure's words to Drosophila melanogaster gene names (unchecked): dsb, sei, double

Caption: Mechanistic stages of homologous recombination. Meiotic recombination is initiated by a Spo11-mediated double-stranded DNA break (DSB) (1). During presynapsis, the initial break is resected to form 3′-OH ending single-stranded DNA tails to allow formation of filaments by the DNA strand exchange proteins, Rad51 and Dmc1 (2). During synapsis, a joint molecule is formed between the broken DNA and an unbroken template from the other homolog, positioning the 3′-OH end for DNA synthesis (3). During postsynapsis, meiotic recombination bifurcates into at least two primary pathways that repair the DSBs: most breaks are repaired to NCO products by SDSA, but a fraction of breaks are repaired to CO products by DSBR. SDSA (4b, 5b) dissolves the initial D-loop to reanneal the extended invading strand to the second end of the break site, resulting in NCO products (; ). Second end capture and dHJ formation (DSBR, 5a, 6a,b, 7) () account for the main CO pathway in budding yeast, nematodes, and mammals (termed CO pathway 1). Possible scenarios for CO pathway 2 (predominant in fission yeast) and 3 (predominant in Drosophila) are shown in . The joint molecule physically identified as the SEI intermediate (4a) appears to be a stabilized D-loop and is a CO-specific intermediate in meiosis (). The dHJ intermediate (5a) is critical for CO formation, possibly through resolution by structure-specific endonucleases resembling the bacterial RuvC enzyme (6a). Resolution of dHJs might be biased to CO products, such that there is no NCO outcome (“?” in 5a to 5b transition). Alternatively, a minor fraction of dHJs may be dissolved into NCO products by a RecQ-family helicase, a topoisomerase III, and a junction specificity factor, involving reverse-branch migration that confines heteroduplex DNA to the recipient chromosome (6b-7) () (see )
